MNXR184443: reaction in the MetaNetX namespace

Reaction: BCCP-monomers + dehydrospermidine = 2 H(+) + propane-1,3-diamine + a [deoxyhypusine synthase]-N-(4-aminobutylidene)-lysine
Mass and charge balanced.

The same reaction in each source database:
- ModelSEED rxn42141: Dehydrospermidine + BCCP-monomers = 1,3-Propanediamine + N-4-aminobutylidene-enzyme-lysine
